Reaction: Prekinamycin <=> Kinamycin D
KEGG reaction R06674

Equation
Prekinamycin <=> Kinamycin D

Compounds
  Prekinamycin (C12393, C18H10N2O4)
  Kinamycin D (C12394, C22H18N2O9)

Substrate-product pairs
  Prekinamycin / Kinamycin D (RC02065)

Pathways
  Biosynthesis of type II polyketide products (map01057)

Comment
  multi-step reaction
